Ortholog: uncharacterized protein
KEGG ortholog K09740

Functional classification
* KEGG Orthology (KO) > Not Included in Pathway or Brite > Poorly characterized > Function unknown

Cross-references
* COG: COG2122
